Increase, the risk of acute respiratory failure
Key event 1748, AOP-Wiki

Level of organisation: Organ
Upstream events: Increased inflammatory immune responses
Downstream events: Increased Mortality

Part of:
- Binding of SARS-CoV-2 to ACE2 receptor leading to acute respiratory distress associated mortality (AOP 320, as key event)
- Dysregulated prolonged Toll Like Receptor 9 (TLR9) activation leading to Multi Organ Failure involving Acute Respiratory Distress Syndrome (ARDS) (AOP 377, as key event)